Pathway and enzymes of dimethylsulfone degradation in Hyphomicrobium sulfonivorans S1
Purification and Characterization of Dimethylsulfide Monooxygenase from Hyphomicrobium sulfonivorans  . Rich Boden, et al. J Bacteriol. 2011 Mar;193(5):1250-1258. PMC3067575, F1

Pathway and enzymes of dimethylsulfone degradation in Hyphomicrobium sulfonivorans S1. Reduction of dimethylsulfone [DMSO2; (CH3)2SO2] to dimethyl sulfoxide [DMSO; (CH3)2SO] and further reduction of DMSO to dimethylsulfide provides the substrate for DMS monooxygenase. Formaldehyde is either assimilated (via the serine cycle) or oxidized to CO2 providing reducing equivalents. Sulfide is oxidized to sulfate; see reference for further details.
